L-threonine biosynthesis in Cupriavidus taiwanensis (strain DSM 17343 / BCRC 17206 / CCUG 44338 / CIP 107171 / LMG 19424 / R1) (Ralstonia taiwanensis (strain LMG 19424))

Class: Amino-acid biosynthesis

Sub-pathway: L-threonine from L-aspartate
Step 4 of 5: Homoserine kinase, gene thrB (RALTA_A2247), UniProt B3R5F6, EC 2.7.1.39
  L-homoserine + ATP = O-phospho-L-homoserine + ADP + H(+) [RHEA:13985]
  Evidence for the pathway: by sequence model
